FA complex (Fanconi anemia complex) 1

Organism: Homo sapiens

Subunits
Fanconi anemia group A protein (FANCA, UniProt O15360). DNA repair protein that may operate in a postreplication repair or a cell cycle checkpoint function. May be involved in interstrand DNA cross-link repair and in the maintenance of normal chromosome stability.
Fanconi anemia group B protein (FANCB, UniProt Q8NB91). DNA repair protein required for FANCD2 ubiquitination.
Fanconi anemia group C protein (FANCC, UniProt Q00597). DNA repair protein that may operate in a postreplication repair or a cell cycle checkpoint function. May be implicated in interstrand DNA cross-link repair and in the maintenance of normal chromosome stability. Upon IFNG induction, may facilitate STAT1 activation by recruiting STAT1 to IFNGR1.
Fanconi anemia group E protein (FANCE, UniProt Q9HB96). As part of the Fanconi anemia (FA) complex functions in DNA cross-links repair. Required for the nuclear accumulation of FANCC and provides a critical bridge between the FA complex and FANCD2.
Fanconi anemia group F protein (FANCF, UniProt Q9NPI8). DNA repair protein that may operate in a postreplication repair or a cell cycle checkpoint function. May be implicated in interstrand DNA cross-link repair and in the maintenance of normal chromosome stability (By similarity).
Fanconi anemia group G protein (FANCG, UniProt O15287). DNA repair protein that may operate in a postreplication repair or a cell cycle checkpoint function. May be implicated in interstrand DNA cross-link repair and in the maintenance of normal chromosome stability. Candidate tumor suppressor gene.
E3 ubiquitin-protein ligase FANCL (FANCL, UniProt Q9NW38), EC 6.3.2.-. Ubiquitin ligase protein that mediates ubiquitination of FANCD2, a key step in the DNA damage pathway. May be required for proper primordial germ cell proliferation in the embryonic stage, whereas it is probably not needed for spermatogonial proliferation after birth
Fanconi anemia group M protein (FANCM, UniProt Q8IYD8), EC 3.6.4.13. ATPase required for FANCD2 ubiquitination, a key reaction in DNA repair. Binds to ssDNA but not to dsDNA. Recruited to forks stalled by DNA interstrand cross-links, and required for cellular resistance to such lesions.